EC 2.7.1.160: 2'-phosphotransferase

Other names: Tpt1p; yeast 2'-phosphotransferase
Class: Transferases (EC 2.-.-.-) > Transferring phosphorus-containing groups (EC 2.7.-.-) > Phosphotransferases with an alcohol group as acceptor (EC 2.7.1.-)
Reaction catalysed:
- 2'-phospho-[ligated tRNA] + NAD(+) = mature tRNA + ADP-alpha-D-ribose 1'',2''-cyclic phosphate + nicotinamide
Rhea reactions: 2'-phospho-[ligated tRNA] + NAD(+) = mature tRNA + ADP-alpha-D-ribose 1'',2''-cyclic phosphate + nicotinamide (RHEA:23324)
Comments:
- Catalyzes the final step of tRNA splicing in the yeast Saccharomyces cerevisiae.
- The reaction takes place in two steps: in the first step, the 2'-phosphate on the RNA substrate is ADP-ribosylated, causing the relase of nicotinamide and the formation of the reaction intermediate, ADP-ribosylated tRNA.
- In the second step, dephosphorylated (mature) tRNA is formed along with ADP ribose 1'',2''-cyclic phosphate.
- Highly specific for oligonucleotide substrates bearing an internal 2'-phosphate.
- Oligonucleotides with only a terminal 5'- or 3'-phosphate are not substrates.

Swiss-Prot proteins (6 in 6 organisms):
- Bos taurus (Bovine): TRPT1 (Q3ZBM7)
- Danio rerio (Zebrafish) (Brachydanio rerio): trpt1 (Q5EAR5)
- Homo sapiens (Human): TRPT1 (Q86TN4)
- Mus musculus (Mouse): Trpt1 (Q8K3A2)
- Saccharomyces cerevisiae (strain ATCC 204508 / S288c) (Baker's yeast): TPT1 (Q12272)
- Schizosaccharomyces pombe (strain 972 / ATCC 24843) (Fission yeast): SPAC2C4.12c (O14045)
